Mir218 (MGI:MGI:2676894)
Organism: Mus musculus
Type: Gene Ontology causal activity model

Annotated activities:
- Mir218 acts causally upstream of or within negative regulation of gene expression [direct assay: PMID 21628588]
- Mir218 acts causally upstream of or within long-term synaptic potentiation [expression pattern: PMID 25858512]
- Mir218 acts causally upstream of or within response to oxygen levels [direct assay: PMID 18723672]
- Mir218 acts causally upstream of or within cellular response to leukemia inhibitory factor [expression pattern: PMID 20439489]